Text mining of the figure suggests these Homo sapiens genes: NCF4, NCF1, NCF2, RAC1

Caption: Schematic representation of Nox activation. Nox holoenzyme consists of cytosolic and membrane-associated components. Upon activation, Rac1, guanosine-5′-diphosphate (GDP) is converted to Rac1 guanosine-5′-triphosphate (GTP), which binds to p67phox, and the complex translocates to the membrane. Existing evidence in other cell types suggests that phosphorylation of p47phox also triggers its translocation to the membrane to form the Nox holoenzyme complex that culminates in the enzyme activation and associated increase in ROS.
Paper: Increased Phagocyte-Like NADPH Oxidase and ROS Generation in Type 2 Diabetic ZDF Rat and Human Islets. Ismail Syed, et al. Diabetes. 2011 Nov;60(11):2843-2852. PMC3198065, F1
Pathway figure: Schematic representation of Nox activation
